MNXR106089: Resistance-Nodulation-Cell Division (RND)

Reaction: hydrogencarbonate [side 1] + S-glutathionyl-ethacrynic-acid [side 1] + Sulfochenodeoxycholate [side 2] = hydrogencarbonate [side 2] + S-glutathionyl-ethacrynic-acid [side 2] + Sulfochenodeoxycholate [side 1]
Mass and charge balanced. Transport between compartments.
EC numbers: 2.A.60.1.14

The same reaction in each source database:
- BiGG r2192 (Resistance-Nodulation-Cell Division (RND)): Bicarbonate [extracellular] + S-glutathionyl-ethacrynic-acid [extracellular] + Sulfochenodeoxycholate [cytosol] = Bicarbonate [cytosol] + S-glutathionyl-ethacrynic-acid [cytosol] + Sulfochenodeoxycholate [extracellular]
